svep1 (ZFIN:ZDB-GENE-110726-1)
GO-CAM causal activity model. Organism: Danio rerio.

Annotated activities:
- svep1 acts causally upstream of or within lymph vessel development [mutant phenotype: PMID 28179430]
- svep1 acts causally upstream of or within epidermal cell differentiation [mutant phenotype: PMID 27892606]